sulfoquinovose dioxygenase
EC 1.14.11.84
Class: Oxidoreductases > Acting on paired donors, with incorporation or reduction of molecular oxygen > With 2-oxoglutarate as one donor, and incorporation of one atom of oxygen into each donor
Systematic name: 6-sulfo-D-quinovose,2-oxoglutarate:oxygen oxidoreductase (sulfite-forming)
Also called: SQ dioxygenase; sqoD (gene name)

## Reaction
6-sulfo-D-quinovose + O2 + 2-oxoglutarate = 6-dehydro-D-glucose + hydrogensulfite + succinate + CO2

## Reactions in KEGG
Sulfoquinovose + Oxygen + 2-Oxoglutarate <=> 6-Dehydro-D-glucose + HSO3- + Succinate + CO2 + H+ (R13698)
6-Sulfo-alpha-D-quinovose + Oxygen + 2-Oxoglutarate <=> 6-Dehydro-D-glucose + HSO3- + Succinate + CO2 + H+ (R13723)
6-Sulfo-beta-D-quinovose + Oxygen + 2-Oxoglutarate <=> 6-Dehydro-D-glucose + HSO3- + Succinate + CO2 + H+ (R13724)

## Substrates
6-sulfo-D-quinovose; O2; 2-oxoglutarate

## Products
6-dehydro-D-glucose; hydrogensulfite; succinate; CO2

## Pathways
Sulfoquinovose metabolism (ec00566)
Metabolic pathways (ec01100)

## Comment
The enzyme, characterized from the marine bacterium Marinobacterium aestuarii, participates in a sulfolytic degradative pathway of sulfoquinovose by cleaving the carbon-sulfur bond. The enzyme requires Fe(II). cf. EC 1.1.1.390 (sulfoquinovose 1-dehydrogenase) and EC 1.14.14.181 (sulfoquinovose monooxygenase).

## Orthologs
sulfoquinovose dioxygenase (sqoD, K29133)

## History
EC 1.14.11.84 created 2026

## References
Ye Z et al. Oxygenolytic sulfoquinovose degradation by an iron-dependent alkanesulfonate dioxygenase. iScience 26:107803 (2023) PMID:37731605
